Reaction: acetyl-CoA (MNXM1104266) + N-terminal L-methionyl-L-glutamate residue (MNXM163486) = N-terminal N(alpha)-acetyl-L-methionyl-L-glutamate residue (MNXM163502) + CoA (MNXM727276)
Not balanced or not checked.
Compounds:
- acetyl-CoA (MNXM1104266; chebi:57288), C23H34N7O17P3S, charge -4, SMILES CC(=O)SCCNC(=O)CCNC(=O)[C@H](O)C(C)(C)COP(=O)([O-])OP(=O)([O-])OC[C@H]1O[C@@H](N2C=NC3=C2N=CN=C3N)[C@H](O)[C@@H]1OP(=O)([O-])[O-]
- N-terminal L-methionyl-L-glutamate residue (MNXM163486; chebi:133359), C10H17N2O4S*, charge 0, SMILES [*]C(=O)[C@H](CCC(=O)[O-])NC(=O)[C@@H]([NH3+])CCSC
- N-terminal N(alpha)-acetyl-L-methionyl-L-glutamate residue (MNXM163502; chebi:133360), C12H18N2O5S*, charge -1, SMILES [*]C(=O)[C@H](CCC(=O)[O-])NC(=O)[C@H](CCSC)NC(C)=O
- CoA (MNXM727276; chebi:57287), C21H32N7O16P3S, charge -4, SMILES CC(C)(COP(=O)([O-])OP(=O)([O-])OC[C@H]1O[C@@H](N2C=NC3=C2N=CN=C3N)[C@H](O)[C@@H]1OP(=O)([O-])[O-])[C@@H](O)C(=O)NCCC(=O)NCCS

The same reaction in each source database:
- MetaCyc: an N-terminal-L-methionyl-L-glutamyl-[protein] + acetyl-CoA => an N-terminal Nalpha-acetyl-L-methionyl-L-glutamyl-[protein] + coenzyme A + H+

Names: N-terminal methionine N(alpha)-acetyltransferase NatB
EC numbers: 2.3.1.254 (N-terminal methionine N(alpha)-acetyltransferase NatB)
Source identifiers: MetaCyc RXN-17853
MetaNetX MNXR121205
